ModelSEED model template for fungi. Each reaction is followed by the functional roles that bring it into a model.

Octanoyl-ACP + Apoprotein <=> H+ + ACP + Protein N6-(octanoyl)lysine (rxn07580; conditional)
ATP + H+ + Lipoate <=> PPi + Lipoyl-AMP (rxn07584; conditional)
  requires: Lipoate-protein ligase A
Lipoyl-AMP + Apoprotein <=> AMP + 2 H+ + Protein N6-(lipoyl)lysine (rxn07585; conditional)

These steps belong to the pathway Lipoic acid metabolism.